estradiol sulfate
Homo sapiens, Comparative Toxicogenomics Database, MeSH C031555

Interactions in context:
- estradiol sulfate inhibits the reaction [SLC22A11 protein affects the transport of estrone sulfate] (PMID 10660625)
